# ZNT1-ZNT2 proton-coupled zinc antiporter complex
Type: complex
Organism: Homo sapiens
Identifier: SIGNOR-C684
Members: SLC30A2, SLC30A1

Curated causal relations that act on it:
SLC30A1 (Proton-coupled zinc antiporter SLC30A1) is a component of ZNT1-ZNT2 proton-coupled zinc antiporter complex (complex).
  Evidence (PMID 29048339; Homo sapiens): ZNT transporters function as zinc/proton exchangers [19,20], and can form homodimers or heterodimers. This review outlines the functions of ZNT and ZIP transporters in the regulation and function of secretory pathways, in particular, the early secretory pathway, focusing on several recent aspects of the molecular processes underlying the ER stress response, as well as the activation of zinc-requiring ectoenzymes. Zinc transporters also play important roles in secretory granules/vesicles that contain high amounts of zinc, such as insulin granules, synaptic vesicles, and secretory vesicles involved in milk secretion

SLC30A2 (Proton-coupled zinc antiporter SLC30A2) is a component of ZNT1-ZNT2 proton-coupled zinc antiporter complex (complex).
  Evidence (PMID 29048339; Homo sapiens): ZNT transporters function as zinc/proton exchangers [19,20], and can form homodimers or heterodimers. This review outlines the functions of ZNT and ZIP transporters in the regulation and function of secretory pathways, in particular, the early secretory pathway, focusing on several recent aspects of the molecular processes underlying the ER stress response, as well as the activation of zinc-requiring ectoenzymes. Zinc transporters also play important roles in secretory granules/vesicles that contain high amounts of zinc, such as insulin granules, synaptic vesicles, and secretory vesicles involved in milk secretion